Pathway figure: Consolidated bioprocessing for bioethanol production by metabolically engineered Bacillus subtilis strains
Paper: Consolidated bioprocessing for bioethanol production by metabolically engineered Bacillus subtilis strains. Fatemeh Maleki, et al. Sci Rep. 2021;11:13731. PMC8253836, F1
Candidate Homo sapiens genes, from OCR of the figure and alias matching: PTS, MALL, PDC

Caption: Schematic representation of B. subtilis fermentation metabolism and ethanol production from potatoes using the engineered heterologous pathways. The thin arrows indicate the intrinsic metabolic pathways and the thick arrows point to the engineered pathway composed of either PDC and ADH or the bifunctional AP fusion. AmyE extracellular amylase, PTS phosphotransferase system, MalA phospho-α-1,4-glucosidase, ABCT ABC transporter, YvdF maltogenic amylase, YvdK maltose phosphorylase, MalL glucosidase, LDH lactate dehydrogenase, ALS acetolactate synthase; BDH butanediol dehydrogenase, PDH pyruvate dehydrogenase, ALDH acetaldehyde dehydrogenase, PTA phosphotransacetylase, ACK acetate kinase, PDC pyruvate decarboxylase, ADH alcohol dehydrogenase, AP bifunctional AHD:PDC fusion.
